# S1a-S4a:S4a+*+*+*+*-*+O1d+O1d+O1d+O1d:*-*
KEGG reaction class RC03152 (atom-type changes at the reaction centre, the different atoms and the matched atoms)

Substrate-product pairs
Sulfate / Thiosulfate

Reactions
Thiosulfate + 5 H2O + 8 Ferricytochrome c <=> 2 Sulfate + 8 Ferrocytochrome c + 10 H+ (R10151)
